Organism: Homo sapiens
Source: DIANA-TarBase

Experimentally supported targets (49):
- UBR4 (ubiquitin protein ligase E3 component n-recognin 4)
- PLPP3 (phospholipid phosphatase 3)
- AMPD3 (adenosine monophosphate deaminase 3)
- HNRNPD (heterogeneous nuclear ribonucleoprotein D)
- PDE4DIP (phosphodiesterase 4D interacting protein)
- HOXD1 (homeobox D1)
- SPTBN1 (spectrin beta, non-erythrocytic 1)
- KARS1 (lysyl-tRNA synthetase 1)
- GREM1 (gremlin 1, DAN family BMP antagonist)
- CD63 (CD63 molecule)
- ETS1 (ETS proto-oncogene 1, transcription factor)
- CTNND1 (catenin delta 1)
- WBP2 (WW domain binding protein 2)
- CCT6A (chaperonin containing TCP1 subunit 6A)
- ERI1 (exoribonuclease 1)
- DGCR2 (DiGeorge syndrome critical region gene 2)
- IRAK1 (interleukin 1 receptor associated kinase 1)
- LAPTM4A (lysosomal protein transmembrane 4 alpha)
- HGS (hepatocyte growth factor-regulated tyrosine kinase substrate)
- ZNFX1 (zinc finger NFX1-type containing 1)
- AHNAK (AHNAK nucleoprotein)
- UBE2Z (ubiquitin conjugating enzyme E2 Z)
- KAT7 (lysine acetyltransferase 7)
- CRADD (CARD and death domain containing adaptor protein)
- LOXL2 (lysyl oxidase like 2)
- USP37 (ubiquitin specific peptidase 37)
- RPSA (ribosomal protein SA)
- CEBPB (CCAAT enhancer binding protein beta)
- CMBL (carboxymethylenebutenolidase homolog)
- TRUB2 (TruB pseudouridine synthase family member 2)
- SNHG32 (small nucleolar RNA host gene 32)
- DEK (DEK proto-oncogene)
- INO80D (INO80 complex subunit D)
- SLC7A1 (solute carrier family 7 member 1)
- PSME4 (proteasome activator subunit 4)
- ETV1 (ETS variant transcription factor 1)
- EPB41L2 (erythrocyte membrane protein band 4.1 like 2)
- HMGA1 (high mobility group AT-hook 1)
- ASXL1 (ASXL transcriptional regulator 1)
- ZCCHC2 (zinc finger CCHC-type containing 2)
- OGFRL1 (opioid growth factor receptor like 1)
- PTP4A2 (protein tyrosine phosphatase 4A2)
- SPOCK1 (SPARC (osteonectin), cwcv and kazal like domains proteoglycan 1)
- MTHFD2 (methylenetetrahydrofolate dehydrogenase (NADP+ dependent) 2, methenyltetrahydrofolate cyclohydrolase)
- CDCA7L (cell division cycle associated 7 like)
- UBAP2 (ubiquitin associated protein 2)
- CDC5L (cell division cycle 5 like)
- CSNK1A1 (casein kinase 1 alpha 1)
- YTHDF3 (YTH N6-methyladenosine RNA binding protein F3)

microRNA: hsa-miR-510-5p
